TMEM51 (Homo sapiens): relations recorded in Comparative Toxicogenomics Database
Gene-to-gene relations here were derived automatically, often by joining two papers through a shared chemical. They need not mean that one gene acts on the other.

TMEM51 is affected by 2,2',4,4'-Tetrabromodiphenyl ether [PMID 19095052, 32653021]; CGP 52608 [PMID 28238834]; FR900359 [PMID 37730182]; acrylamide [PMID 32763439]; all-trans-retinoic acid [PMID 23724009]; atrazine [PMID 22378314]; belinostat [PMID 27188386]; benzo[a]pyrene [PMID 27901495]; benzo[a]pyrene diol epoxide I [PMID 20382639]; caffeine [PMID 35688186]; copper(II) sulfate [PMID 19549813]; doxorubicin [PMID 29803840]; fulvestrant [PMID 31601247]; paracetamol [PMID 22230336]; phenobarbital [PMID 19159669, 23091169]; sodium arsenite [PMID 29301061]; sodium dichromate [PMID 17685462]; sunitinib [PMID 31533062]; temozolomide [PMID 31758290]; trichostatin A [PMID 24935251]; valproic acid [PMID 25979313].
TMEM51 is in a complex with RORA.